Candidate Homo sapiens genes, from OCR of the figure and alias matching: MTHFD1, RFC1, MTHFR, MTR, MTRR, TYMS, CA1, DHFR
Candidate Mus musculus genes, from OCR of the figure and alias matching: Mthfd1, Rfc1, thf, Mthfr, Mtr, Mtrr, Tyms, Dhfr

Caption: Examined genetic variants involved in folate and vitamin D metabolic pathways. Examined folate-related genetic variants reside within key genes coding for the enzymes (blue) involved in three interconnected pathways which support activities of folate in the methionine cycle, which allows for regulation homocysteine, and pathways related to the synthesis of thymidylate (thymine precursor) and purines. These pathways are interconnected as they rely on the same pool of reduced folates within the cell, so disruption to any of these pathways via genetic variation can lead to changes in Hcy levels []. RFC1 is a carrier protein which transports circulating folates into target cells. Hcy may be regulated through an alternative folate-independent process—the transsulfuration pathway. Hcy is converted to cysteine in this pathway via CSE and CBS. Vitamin D is previously shown to influence CBS activity [], and this is the suggested mechanism, explaining previous reports of Hcy and vitamin D levels being inversely related [,]. Examined vitamin D-related genetic variants reside within genes coding for the key enzymes (red) involved in vitamin D synthesis and metabolism, which may influence vitamin D levels and/or activity and therefore have the potential to influence vitamin D’s role in influencing Hcy levels. Abbreviations: Folate metabolism; AICAR, 5-aminoimidazole-4-carboxamide ribonucleotide; CBS, cystathionine beta-synthase; CSE, Cystathionine gamma-lyase; DHF, dihydrofolate; DHFR, dihydrofolate reductase; dTMP, deoxyuridine monophosphate; dUMP, deoxyuridine monophosphate; GAR, glycinamide ribonucleotide; Hcy, homocysteine; MAT, adenosylmethionine synthetase; Met, methionine; MTHFD1, methylenetetrahydrofolate dehydrogenase 1; MTHFR, 5,10-methyleneTHF reductase; MTR, methionine synthase; MTRR, methionine synthase reductase; RFC1, reduced folate carrier gene; SAH, S-adenosyl hcy; SAHH, S-adenosylhomocysteine hydrolase; SAM, S-adenosyl methionine; SHMT, serinehydroxymethyl transferase; THF, tetrahydrofolate; TYMS, thymidylate synthase. Vitamin D metabolism; CYP24A1, 24-hydroxylase; CYP27B1, 1α-hydroxylase; CYP2R1, 25-hydroxylase; DBP/GC, vitamin D-binding protein; DHCR7, 7-dehydrocholesterol reductase; VDR, vitamin D receptor. Figure created with BioRender.
Paper: Independent and Interactive Influences of Environmental UVR, Vitamin D Levels, and Folate Variant MTHFD1-rs2236225 on Homocysteine Levels. Patrice Jones, et al. Nutrients. 2020 May;12(5):1455. PMC7284830, F1
Pathway figure: Examined genetic variants involved in folate and vitamin D metabolic pathways
